# Ret
Organism: Mus musculus
Protein name: Proto-oncogene tyrosine-protein kinase receptor Ret

Ligands in cell-cell communication lists:
Gdnf (Glial cell line-derived neurotrophic factor): listed by Baccin 2020, Cain 2020, CellTalkDB, ConnectomeDB2025, NicheNet v1, OmniPath ligrecextra, Skelly 2018, Yuzwa 2016; inferred from the human pair; stimulation; GrowthFactor; secreted ligand; curators' verdict: not expressed; PMID 8657282, 12953054, 14514671, 8674117, 9182803, 9482105, 22751117, 11106404, 31535977, 23429478, 25675305, 25684228, 23331499
Nrtn (Neurturin): listed by Baccin 2020, Cain 2020, CellTalkDB, ConnectomeDB2025, NicheNet v1, OmniPath ligrecextra, Skelly 2018, Yuzwa 2016; inferred from the human pair; stimulation; GrowthFactor; secreted ligand; curators' verdict: not expressed; PMID 9192899, 12953054, 31392261, 9182803, 9192898, 31535977
Artn (Artemin): listed by Baccin 2020, Cain 2020, CellTalkDB, ConnectomeDB2025, NicheNet v1, OmniPath ligrecextra, Skelly 2018; inferred from the human pair; stimulation; GrowthFactor; secreted ligand; curators' verdict: not expressed; PMID 9883723, 12953054, 21590285, 30853893, 31535977
Pspn (Persephin): listed by Baccin 2020, Cain 2020, CellTalkDB, ConnectomeDB2025, NicheNet v1, Skelly 2018, Yuzwa 2016; inferred from the human pair; GrowthFactor; secreted ligand; curators' verdict: not expressed; PMID 11116144, 9740802, 12953054, 15225646
Vegfb (Vascular endothelial growth factor B): listed by Cain 2020, LIANA mouse consensus, OmniPath ligrecextra, Skelly 2018; PMID 32196115
Gdf15 (Growth/differentiation factor 15): listed by CellTalkDB, ConnectomeDB2025, LIANA mouse consensus; inferred from the human pair; PMID 31535977, 28846097, 28846099
Vegfa (Vascular endothelial growth factor A, long form): listed by Cain 2020, LIANA mouse consensus, Skelly 2018
A1L3Q1: listed by OmniPath ligrecextra; stimulation; PMID 11116144
Icam5 (Intercellular adhesion molecule 5): listed by NicheNet v1; predicted
Ptprf (Receptor-type tyrosine-protein phosphatase F): listed by NicheNet v1; predicted
Shank3 (SH3 and multiple ankyrin repeat domains protein 3): listed by CellTalkDB; PMID 15569713